SFPQ (splicing factor proline/glutamine-rich)
Signalling relations curated in SPIKE. Organism: Homo sapiens.

- Member of: NONO-SFPQ (complex)
- Upstream: MYC activates (+) SFPQ by transcription regulation. MYC putative target genes [Zeller 2006, PMID 17093053]
- Upstream: ATR regulates (effect not stated) SFPQ by phosphorylation. QIN [Mu 2007, PMID 17478428]
- Downstream: SFPQ activates (+) the regulation of TOP1 by NONO, acting on NONO [Straub 2000, PMID 10858305]
- Interacts with: NFKBIB (Y2H) [PMID 14743216, 17145710]; SMAD5 (Y2H) [PMID 15231748]; MATR3 (IP) [PMID 11525732, 20421735]; CD2BP2 [PMID 15105431]; MAP4K4 [PMID 14743216]; PTBP1 (IP) [PMID 15975576, 16713569]; RELA (Y2H) [PMID 14743216, 17145710]; FHL2 (IP) [PMID 16713569]; CSTF2T (IP) [PMID 16713569]; NONO (Y2H) [PMID 17145710, 20421735]; JPT1 (IP) [PMID 16169070]; PSPC1 [PMID 16148043]; SNRPA (Y2H) [PMID 17145710]; RAD51 (IP) [PMID 17478428]; SIN3A (Y2H) [PMID 17145710]; GAPDH (IP) [PMID 19650766]; SFPQ (Y2H) [PMID 16169070]; SFPQ (Y2H) [PMID 16169070]; XRCC6 (IP) [PMID 15590677]; TSC1 (Y2H) [PMID 17355907]; RELB (Y2H) [PMID 14743216, 17145710]; RAC1 (Y2H) [PMID 20936779]; TRAF1 (Y2H) [PMID 14743216, 17145710]; TOP1 (Y2H) [PMID 17145710]; NFKB1 (IP) [PMID 14743216]
- Interacts with: RPS27A (Y2H) [PMID 16169070, 17145710]; NFKBIE (Y2H) [PMID 14743216, 17145710]; WBP4 [PMID 16055720]; GAS7 [PMID 16055720]; MAP3K14 (Y2H) [PMID 14743216, 17145710]; NFKB2 (Y2H) [PMID 14743216, 17145710]; GTF2I (IP); FUS (IP) [PMID 15975576]; EXOSC5 (Y2H) [PMID 15231747, 17145710]; PTBP2 [PMID 10653975]; UBC (IP) [PMID 16169070]; TBK1 (Y2H) [PMID 14743216, 17145710]; ZMYM2 (IP) [PMID 15975576]; WWOX [PMID 16055720]